MNXR203480: reaction in the MetaNetX namespace

Reaction: UDP (MNXM1102128) + stromemycin (MNXM1411897) + H(+) (MNXM1) = UDP-alpha-D-glucose (MNXM1364019) + stromemycin aglycone (MNXM1411896)
Mass and charge balanced.
Compounds:
- UDP (MNXM1102128; chebi:58223), C9H11N2O12P2, charge -3, SMILES O=C1C=CN([C@@H]2O[C@H](COP(=O)([O-])OP(=O)([O-])[O-])[C@@H](O)[C@H]2O)C(=O)N1
- stromemycin (MNXM1411897; chebi:231926), C38H47O12, charge -1, SMILES CCCC/C=C/C=C/CC1=CC(OC(=O)C2=C(O)C(C3O[C@H](CO)[C@@H](O)[C@H](O)[C@H]3O)=C(O)C=C2C/C=C/C=C/CCCC)=CC(O)=C1C(=O)[O-]
- H(+) (MNXM1; mnx:PROTON), H, charge 1, SMILES [H+]
- UDP-alpha-D-glucose (MNXM1364019; chebi:58885), C15H22N2O17P2, charge -2, SMILES O=C1C=CN([C@@H]2O[C@H](COP(=O)([O-])OP(=O)([O-])O[C@H]3O[C@H](CO)[C@@H](O)[C@H](O)[C@H]3O)[C@@H](O)[C@H]2O)C(=O)N1
- stromemycin aglycone (MNXM1411896; chebi:231925), C32H37O7, charge -1, SMILES CCCC/C=C/C=C/CC1=CC(OC(=O)C2=C(O)C=C(O)C=C2C/C=C/C=C/CCCC)=CC(O)=C1C(=O)[O-]

The same reaction in each source database:
- Rhea 81995: stromemycin aglycone + UDP-alpha-D-glucose = stromemycin + UDP + H(+)
